Candidate Homo sapiens genes, from OCR of the figure and alias matching: RHO, SOCS3, STAT3

Caption: Anti-inflammatory effects of EPAC in VECs. EPAC mediates at least three anti-inflammatory signalling pathways in VECs. IL-6 signalling via STAT3 is inhibited by EPAC-dependent SOCS3 induction; this occurs via Rap1 and C/EBP transcription factors (black pathway). EPAC mediates activation of integrins involved in adhesion of VECs to the basement membrane; the signalling pathway between EPAC-activated Rap1 and integrin activation is not known, but may involve RIAM and talin, as reported for the αIIbβ3 platelet integrin (purple pathway). Agents such as thrombin and TNFα reduce adhesion of VECs to adjacent cells at adherens junctions via Rho, actin reorganization to reduce cortical ring and increase contractile stress fibres and destabilization of microtubules, resulting in reduced cadherin-mediated adhesion, increasing inter-endothelial gaps and thus increasing endothelial permeability (red pathway). In the presence of permeability-increasing agents, EPAC reduces endothelial permeability by inhibiting Rho activation and actin cytoskeleton reorganization, by promoting microtubule lengthening and by unidentified signalling pathways not requiring Rho or the cytoskeleton, all of which result in increased cadherin-mediated adhesion (blue pathway). C/EBP, CCAAT/enhancer-binding protein; EPAC, exchange protein activated by cAMP; GPCR, G-protein-coupled receptor; MT, microtubule; RIAM, Rap1-GTP-interacting adaptor molecule; SOCS3, suppressor of cytokine signalling 3; VECs, vascular endothelial cells.
Paper: EPAC proteins transduce diverse cellular actions of cAMP. Gillian Borland, et al. Br J Pharmacol. 2009 Sep;158(1):70-86. PMC2795248, F3
Pathway figure: Anti-inflammatory effects of EPAC in VECs
